A biosynthetic gene cluster
Organism: Streptomyces rimosus (NCBI taxon 1927)
Biosynthetic class: other
Locus: EU573979.1
Annotation: completeness unknown, quality questionable.

Genes, in cluster order
- toyA (ACF06633.1): ToyA. predicted role: regulatory
- toyB (ACF06634.1): ToyB. predicted role: biosynthetic; domains ToyB
- toyD (ACF06635.1): ToyD
- toyE (ACF06636.1): ToyE
- toyF (ACF06637.1): ToyF. predicted role: biosynthetic, additional
- toyG (ACF06638.1): ToyG
- toyH (ACF06639.1): ToyH
- toyI (ACF06640.1): ToyI. predicted role: biosynthetic, additional
- toyJ (ACF06641.1): ToyJ
- toyK (ACF06642.1): ToyK
- toyL (ACF06643.1): ToyL
- toyM (ACF06644.1): ToyM. predicted role: biosynthetic, additional; domains Asn_synthase

References: PMID 18721750

This cluster makes toyocamycin, sangivamycin (MIBiG BGC0000879).

Compounds
- toyocamycin: C12H13N5O4, 291.0968 Da; SMILES NC1=NC=NC2=C1C(=CN2[C@@H]1O[C@H](CO)[C@@H](O)[C@H]1O)C#N; bioactivity: antibacterial, antifungal, antiprotozoal, cytotoxic; database ids npatlas:NPA06347, pubchem:11824
- sangivamycin: C12H15N5O5, 309.1073 Da; SMILES NC(=O)C1=CN([C@@H]2O[C@H](CO)[C@@H](O)[C@H]2O)C2=C1C(N)=NC=N2; bioactivity: antibacterial, antifungal, antiprotozoal, cytotoxic; database ids npatlas:NPA05297, pubchem:14978